4-methylimidazole
Rattus norvegicus, Comparative Toxicogenomics Database, MeSH C023439

4-methylimidazole results in decreased expression of mRNA:
- Scarb1 (PMID 33983380)

Effects on cell and tissue processes:
- 4-methylimidazole results in decreased epididymis development, in Epididymis (PMID 32229253)
- 4-methylimidazole results in decreased male genitalia morphogenesis, in Genitalia, Male (PMID 32229253)
- 4-methylimidazole results in decreased male gonad development, in Testis (PMID 32229253)
- 4-methylimidazole results in decreased prostate gland morphogenesis, in Prostate (PMID 32229253)
- 4-methylimidazole results in decreased reproductive process (PMID 32229253)
- 4-methylimidazole affects testosterone biosynthetic process, in Fetus, Testis (PMID 33983380)
- [4-methylimidazole affects testosterone biosynthetic process] which results in decreased abundance of Testosterone, in Fetus, Testis (PMID 33983380)
- 4-methylimidazole results in decreased vagina development, in Vagina (PMID 32229253)
